SynGO synapse annotation of Sparc
GO-CAM causal activity model. Organism: Rattus norvegicus.
Rationale: A total of 296 proteins were identified in a PSD preparation from forebrain or cerebellum by LC-MS/MS. Among these SPARC (found as "secreted acidic cysteine rich glycoprotein") was identified. As SPARC is generally described as extracellular matrix components we consider the protein as part of the perisynaptic or synaptic extracellular matrix.. Experimental description: "PSD fractions were prepared from rat forebrains and cerebellum ...", p. 1159
Gene products: Sparc

Annotated activities:
1. activity of Sparc [cell fractionation, mass spectrometry: PMID 16507876]
   occurs in: synapse (part of forebrain) [PMID 16507876]
2. activity of Sparc [cell fractionation, mass spectrometry: PMID 16507876]
   occurs in: synapse (part of cerebellum) [PMID 16507876]